Pathway: coenzyme A biosynthesis
Organism: Erythrobacter litoralis (strain HTCC2594)

Class: Cofactor biosynthesis

Sub-pathway: CoA from (R)-pantothenate
Step 1 of 5: Type III pantothenate kinase, gene coaX (ELI_06590), UniProt Q2NA81, EC 2.7.1.33
  (R)-pantothenate + ATP = (R)-4'-phosphopantothenate + ADP + H(+) [RHEA:16373]
  Cofactors: NH4(+), K(+)
  Location: Cytoplasm
  Function: Catalyzes the phosphorylation of pantothenate (Pan), the first step in CoA biosynthesis.
  Evidence for the pathway: by sequence model
